Text mining of the figure suggests these Homo sapiens genes: TLR9, AXL, IRF3, TBK1, STAT3, NLRP3

Caption: LMP1, which is secreted by NPC cells under the stimulation of EBV that is a key molecule to regulate the expansion of MDSCs. Other methods that influence the expansion and differentiation of MDSCs conclude lactoferrin, AXL, galectin-9 and so on. Cytokines like IL-6, GM-CSF, IL-1β play a significant role in this circle by promoting the activation of STAT3, NF-κB, and other downstream signaling pathways, thereby enhancing immunosuppressive functions of MDSCs. Abbreviations: NPC, nasopharyngeal carcinoma; LMP1, latent membrane protein 1; NF-κB, nuclear factor-κB; NLRP3, nod-like receptor family protein 3; STING, stimulator of Interferon Genes; TLR9, toll-like receptor 9
Paper: Neutrophils in nasopharyngeal carcinoma: from mechanisms to therapeutics. Wenlin Liu, et al. J Transl Med. 2026;24(NA). PMC13032660, F1
Pathway figure: LMP1, which is secreted by NPC cells under the stimulation of EBV that is a key molecule to regulate the expansion of MDSCs
